Organism: Shewanella baltica OS155
Source: RegPrecise 3
Regulator type: RNA regulatory element
Size: 1 genes in 1 operons
Method: comparative genomics reconstruction; positions are relative to the first gene's start codon

Regulated operons:
- rpsO. Element: GCCCTCTGGCTGAGT... at -58 (score 96.5). Genes: rpsO (Sbal_3236): SSU ribosomal protein S15p (S13e).

Regulon: S15 regulon
Biological process: Ribosome biogenesis
Regulator family: RF00114
Regulog: S15 - Shewanellaceae
